Organism: Homo sapiens
EC: 2.4.1.175, 2.4.1.226
Location: Golgi apparatus; Golgi stack membrane; Single-pass type II membrane protein (Probable)
General function: Involved in transferase activity, transferring hexosyl groups
Specific function: Has both beta-1,3-glucuronic acid and beta-1,4-N-acetylgalactosamine transferase activity. Transfers glucuronic acid (GlcUA) from UDP-GlcUA and N-acetylgalactosamine (GalNAc) from UDP-GalNAc to the non-reducing end of the elongating chondroitin polymer. Specific activity is much reduced compared to CHSY1.
Domains: CHGN (PF05679)

## Reactions
UDP-N-acetyl-alpha-D-galactosamine + beta-D-glucuronosyl-(1->3)-N-acetyl-beta-D-galactosaminyl-proteoglycan = Uridine 5'-diphosphate + N-acetyl-beta-D-galactosaminyl-(1->4)-beta-D-glucuronosyl-(1->3)-N-acetyl-beta-D-galactosaminyl-proteoglycan (experimental data)
Uridine diphosphate glucuronic acid + N-acetyl-beta-D-galactosaminyl-(1->4)-beta-D-glucuronosyl-proteoglycan = Uridine 5'-diphosphate + beta-D-glucuronosyl-(1->3)-N-acetyl-beta-D-galactosaminyl-(1->4)-beta-D-glucuronosyl-proteoglycan (experimental data)
Uridine diphosphate-N-acetylgalactosamine + D-Glucuronyl-N-acetyl-1,3-beta-D-galactosaminylproteoglycan = Uridine 5'-diphosphate + N-Acetyl-beta-D-galactosaminyl-1,4-beta-D-glucuronyl-N-acetyl-1,3-beta-D-galactosaminylproteoglycan (experimental data; R04603)
UDP-D-glucuronate+ = UDP+ (experimental data; R05931)
UDP-N-acetyl-D-galactosamine+ = UDP+ (experimental data; R05932)
UDP-D-glucuronate+ = UDP+ (experimental data; R05933)
UDP-N-acetyl-D-galactosamine+ = UDP+ (experimental data; R05934)
Uridine diphosphate glucuronic acid + N-Acetyl-beta-D-galactosaminyl-(1->4)-beta-D-glucuronosylproteoglycan = Uridine 5'-diphosphate + beta-D-Glucuronosyl-(1->3)-N-acetyl-beta-D-galactosaminyl-(1->4)-beta-D-glucuronosylproteoglycan (experimental data; R07336)

## Pathways
Glycosaminoglycan biosynthesis - chondroitin sulfate / dermatan sulfate (map00532)

## Associated metabolites
Cobalt; Manganese; Uridine 5'-diphosphate; Uridine diphosphate-N-acetylgalactosamine; Uridine diphosphate glucuronic acid; Lactosamine; Cadmium; UDP-N-acetyl-alpha-D-galactosamine

## Gene Ontology
Biological process: chondroitin sulfate biosynthetic process; carbohydrate metabolic process
Cellular component: Golgi cisterna membrane; Golgi membrane; integral to membrane
Component: cell part; membrane; organelle membrane; golgi membrane; golgi cisterna membrane
Function: catalytic activity; transferase activity, transferring hexosyl groups; transferase activity, transferring glycosyl groups; transferase activity
Molecular function: metal ion binding; glucuronosyl-N-acetylgalactosaminyl-proteoglycan 4-beta-N-acetylgalactosaminyltransferase activity; N-acetylgalactosaminyl-proteoglycan 3-beta-glucuronosyltransferase activity

## References
PMID 15489334, PMID 17081983, PMID 12907687

Protein: Chondroitin sulfate synthase 3 (gene CHSY3, UniProt Q70JA7, HMDBP01103, locus 5q23.3); also called Carbohydrate synthase 2, ChSy-2, Chondroitin glucuronyltransferase 3, Chondroitin synthase 2, Glucuronosyl-N-acetylgalactosaminyl-proteoglycan 4-beta-N-acetylgalactosaminyltransferase II, N-acetylgalactosaminyl-proteoglycan 3-beta-glucuronosyltransferase 3, N-acetylgalactosaminyltransferase 3